Left side:
- 7-deoxyloganetic aldehyde: CHEBI:141989; formula C10H14O3, charge 0; SMILES C[C@H]1CC[C@@H]2C(C=O)=CO[C@@H](O)[C@@H]21
- reduced [NADPH--hemoprotein reductase]: GENERIC:11964; reactive part FMNH2 (CHEBI:57618)
- O2 [dioxygen]: CHEBI:15379; formula O2, charge 0; SMILES O=O
Right side:
- 7-deoxyloganetate: CHEBI:76846; formula C10H13O4, charge -1; SMILES C[C@H]1CC[C@@H]2C(C(=O)[O-])=CO[C@@H](O)[C@@H]21
- oxidized [NADPH--hemoprotein reductase]: GENERIC:11965; reactive part FMN (CHEBI:58210)
- H2O [water]: CHEBI:15377; formula H2O, charge 0; SMILES O
- 2 x H(+) [hydron]: CHEBI:15378; formula H, charge 1; SMILES [H+]
Reaction SMILES (left to right): [H][C@]12[C@H](O)OC=C(C=O)[C@@]1([H])CC[C@@H]2C.CC1=C(C)C=C2C(=C1)NC1=C(NC(=O)NC1=O)N2C[C@H](O)[C@H](O)[C@H](O)COP(=O)([O-])[O-].O=O>>[H][C@]12[C@H](O)OC=C(C(=O)[O-])[C@@]1([H])CC[C@@H]2C.CC1=C(C)C=C2C(=C1)/N=C1/C(=O)[N-]C(=O)N=C1N2C[C@H](O)[C@H](O)[C@H](O)COP(=O)([O-])[O-].[H]O[H].[H+].[H+]
Status: approved, chemically balanced.

Literature: PMID:24710322

These participants make up RHEA:57572: 7-deoxyloganetic aldehyde + reduced [NADPH--hemoprotein reductase] + O2 = 7-deoxyloganetate + oxidized [NADPH--hemoprotein reductase] + H2O + 2 H(+)
Cross-references: MetaCyc RXN-15237
Comment: RHEA:57572 part-of RHEA:57560
